A KEGG ortholog group

Reactions catalysed
4-[2-(5-Carboxy-2-hydroxy-3-methoxyphenyl)-2-oxoethylidene]-2-hydroxy-2-pentenedioate + H2O <=> 5-Carboxyvanillic acid + 4-Methylene-2-oxoglutarate (R09277)

Pathways
Aminobenzoate degradation (map00627)
Microbial metabolism in diverse environments (map01120)

The ortholog described above: OH-DDVA meta-cleavage compound hydrolase
KEGG ortholog K15062
Symbol: ligY

References
Peng X et al. Characterization of the 5-carboxyvanillate decarboxylase gene and its role in lignin-related biphenyl catabolism in Sphingomonas paucimobilis SYK-6. Appl Environ Microbiol 68:4407-15 (2002) doi:10.1128/AEM.68.9.4407-4415.2002
